Complex: Amylin receptor 2 complex
Organism: Rattus norvegicus
Complex Portal accession: CPX-247
Also called: Amylin receptor AMY1, CALCR/RAMP1; AMY1 complex
Assembly: Heterodimer

A transmembrane, G-protein-coupled signalling receptor complex that serves as receptor for amylin polypeptide (Amy). Amylin is produced in beta-islet cells of the pancreas. It is implicated in selective inhibition of insulin-stimulated glucose utilization and glycogen deposition in muscle, gastric emptying, gastric acid secretion, postprandial glucagon secretion and food intake and aids weight loss. CALCR only acts as amylin receptor when bound by RAMP proteins. In the absence of RAMP proteins, CALCR functions as calcitonin receptor. Unlike the calcitonin receptor-like receptors (CPX-248, CPX-244, CPX-245), the calcitonin receptor can migrate to the plasma membrane without guidance from RAMP proteins.

Gene Ontology: adenylate cyclase-activating G-protein coupled receptor signaling pathway (GO:0007189); amylin receptor complex 2 (GO:0150057); amylin binding (GO:0097645); amylin receptor 2 signaling pathway (GO:0150060); amylin receptor activity (GO:0097643)

Components:
- Calcr (Calcitonin receptor, UniProt P32214), 1 copy
- Ramp2 (Receptor activity-modifying protein 2, UniProt Q9JHJ1), 1 copy

Ligands: Amylin (Amy, P12969-PRO_0000004122)
ChEMBL targets: CHEMBL2109231
Evidence: biological system reconstruction evidence based on inference from background scientific knowledge used in manual assertion (ECO:0005547)